# L-glutamine-phosphate cytidylyltransferase
KEGG ortholog K01009
EC: 2.7.7.103

Reactions catalysed
* CTP + N5-Phospho-L-glutamine <=> Diphosphate + N5-(Cytidine 5'-diphosphoramidyl)-L-glutamine (R12247)

Functional classification
* KEGG Orthology (KO) > Not Included in Pathway or Brite > Unclassified: metabolism > Enzymes with EC numbers
* Enzymes > 2. Transferases > 2.7  Transferring phosphorus-containing groups > 2.7.7  Nucleotidyltransferases > 2.7.7.103  L-glutamine-phosphate cytidylyltransferase

Cross-references
* COG: COG1213

References
* Taylor ZW et al. Biosynthesis of Nucleoside Diphosphoramidates in Campylobacter jejuni. Biochemistry 56:6079-6082 (2017) PMID:29023101
